MNXR130086: acetyl-CoA C-acetyltransferase

Reaction: acetyl-CoA (MNXM1104266) + Acetyl-S-(11-t-butyldimethylsilyl)pantetheine (MNXM166865) = Acetoacetyl-S-(11-t-butyldimethylsilyl)pantetheine (MNXM166853) + CoA (MNXM727276)
Not balanced or not checked.
Compounds:
- acetyl-CoA (MNXM1104266; chebi:57288), C23H34N7O17P3S, charge -4, SMILES CC(=O)SCCNC(=O)CCNC(=O)[C@H](O)C(C)(C)COP(=O)([O-])OP(=O)([O-])OC[C@H]1O[C@@H](N2C=NC3=C2N=CN=C3N)[C@H](O)[C@@H]1OP(=O)([O-])[O-]
- Acetyl-S-(11-t-butyldimethylsilyl)pantetheine (MNXM166865; sabiorkM:25908)
- Acetoacetyl-S-(11-t-butyldimethylsilyl)pantetheine (MNXM166853; sabiorkM:25891)
- CoA (MNXM727276; chebi:57287), C21H32N7O16P3S, charge -4, SMILES CC(C)(COP(=O)([O-])OP(=O)([O-])OC[C@H]1O[C@@H](N2C=NC3=C2N=CN=C3N)[C@H](O)[C@@H]1OP(=O)([O-])[O-])[C@@H](O)C(=O)NCCC(=O)NCCS
EC numbers: 2.3.1.9 (acetyl-CoA C-acetyltransferase)

The same reaction in each source database:
- SABIO-RK 10834: Coenzyme A + Acetoacetyl-S-(11-t-butyldimethylsilyl)pantetheine = Acetyl-CoA + Acetyl-S-(11-t-butyldimethylsilyl)pantetheine
